Pathway: pyridoxal 5'-phosphate biosynthesis
Organism: Kosmotoga olearia (strain ATCC BAA-1733 / DSM 21960 / TBF 19.5.1)

Class: Cofactor biosynthesis

Member: Pyridoxal 5'-phosphate synthase subunit PdxT, gene pdxT (Kole_0803), UniProt C5CG73, EC 4.3.3.6, 3.5.1.2
  aldehydo-D-ribose 5-phosphate + D-glyceraldehyde 3-phosphate + L-glutamine = pyridoxal 5'-phosphate + L-glutamate + phosphate + 3 H2O + H(+) [RHEA:31507]
  L-glutamine + H2O = L-glutamate + NH4(+) [RHEA:15889]
  Evidence for the pathway: by sequence model
